FGF7: pathway-derived functional interactions
Reactome functional interaction network. Organism: Homo sapiens.

- FGF7 acts on [activation, catalysis] HRAS, KRAS, NRAS.
- FGF7 acts on [catalysis, same complex, shared input] RPS27A, UBA52, UBB, UBC.
- FGF7 acts on and is acted on by [activation, catalysis, same complex, shared input] FGFR2.
- FGF7 acts on and is acted on by [activation, catalysis, shared input] FGF1, FGF3.
- FGF7 acts on and is acted on by [catalysis, same complex, shared input] FRS2.
- FGF7 acts on and is acted on by [catalysis, same reaction, shared input] FGF10, FGF2.
- FGF7 acts on and is acted on by [catalysis, shared input] FGF16, FGF17, FGF18, FGF20, FGF22, FGF23, FGF4, FGF5, FGF6, FGF8, FGF9.
- FGF7 is acted on by [activation] IL1RAP, IL1RL1, IL33, IRAK1, IRAK4, MYD88, TRAF6.
- FGF7 is acted on by [catalysis] MAPK1, MAPK3.
- FGF7 is functionally linked, without direction, to [same complex, same reaction, shared input] FGFBP1.
- FGF7 is functionally linked, without direction, to [same complex, shared input] CBL, FRS3, GAB1, GRB2, PIK3CA, PIK3R1, PLCG1, PTPN11, SHC1, SOS1.
- FGF7 is functionally linked, without direction, to [same complex] PIK3CB, PIK3R2.
- FGF7 is functionally linked, without direction, to [same reaction] EGF.